BCKDK: innate immunity interactions
Curated in InnateDB. Organism: Homo sapiens.

- APP interacts with BCKDK (physical association). protein array, PMID 21832049
- BCKDK interacts with CREB1 (physical association; BCKDK dna). chromatin immunoprecipitation array, lymphocyte, chronic myeloid leukemia cell line, PMID 18160048
- BCKDK interacts with LYL1 (physical association; BCKDK dna). chromatin immunoprecipitation array, lymphocyte, chronic myeloid leukemia cell line, PMID 18160048
- BCKDK interacts with STAT3 (physical association). pull down, epithelial cell, embryonic kidney cell line, PMID 21988832; affinity chromatography technology, PMID 21988832